Organism: Homo sapiens
Source: HumanCyc 17.1

Steps (part 2 of 5):
3. H+ + 1D-myo-inositol 1,2,3,4,5,6-hexakisphosphate + ATP => ADP + 5-diphospho-1D-myo-inositol (1,2,3,4,6)pentakisphosphate (EC 2.7.4.21)
   enzyme: Inositol hexakisphosphate kinase 3, encoded by IP6K3; located in cytosol. Note: Western blot analysis of rat brain revealed the presence of a third inositol hexakisphosphate kinase. A search of the human genome confirmed the presence of a third gene, distinct from the then known HS10997 and HS00942, on chromosome 6 at region 6p21 [PMID 11502751]. The HS08619 gene was amplified from a human brain cDNA library, and found to possess 51 and 45% sequence identity to HS10997 and HS00942, respectively. The gene was used to construct a GST-fusion protein, which was expressed in E. coli and purified. The enzyme catalyzed the same reactions that the other two isoforms catalyze [PMID 11502751]. Multiple forms of mRNA transcripts were found in all tissues tested, with highest density in the cerebellum. The enzyme is found predominantly in the cytoplasm [PMID 11502751].
   enzyme: inositol hexakisphosphate 5-kinase, encoded by IP6K1; located in cytosol; evidence: experimental, PMID 10574768, 10827188. Note: ENZRXN-17131 activity was first reported in the slime mold Dictyostelium discoideum [PMID 8440693], and then from rat hepatocytes [PMID 8343137]. The rat enzyme has been purified from rat brain supernatants [PMID 8633060] and found to be a monomeric protein of 54 kDa that displays high affinity (Km = 0.7 μM) and selectivity for phytate as substrate. That study also reported that the reaction could proceed in the opposite direction as well, transfering a phosphate from 1D-myoinositol 5-diphosphate 1,2,3,4,6-pentakisphosphate to ADP to form ATP. The human HS10997 gene was identified based on its sequence similarity to the rat enzyme [PMID 10574768]. Northern blot analysis in mice revealed that inositol hexakisphosphate kinase 1 is highly expressed in brain and testis and faintly expressed in heart, kidney, liver, lung and spleen. HEK293 cells were transfected with fusion proteins comprising glutathione S-transferase (GST) and HS10997, and the recombinant enzyme demonstrated ENZRXN-17131 activity of 0.76 μmol/minute/mg protein [PMID 10574768]. The enzyme can also accept the products of the PPIP5K enzymes, namely 1D-myo-inositol 1-diphosphate 2,3,4,5,6-pentakisphosphate and 1D-myo-inositol 3-diphosphate 1,2,4,5,6-pentakisphosphate, resulting in formation of 1D-myo-inositol 1,5-bis(diphosphate) 2,3,4,6-tetrakisphosphate and 3,5-bisdiphosphoinositol-1D-myo-inositol 2,3,4,6-tetrakisphosphate [PMID 18981179]. In addition, the enzyme can also phosphorylate a D myo-inositol penta kis phosphate to a diphospho-1D-myo-inositol tetrakisphosphate [PMID 10827188]. The enzyme is found in both the nucleus and and the cytosol [PMID 11502751].
   enzyme: Inositol hexakisphosphate and diphosphoinositol-pentakisphosphate kinase 1, encoded by PPIP5K1; located in cytosol. Note: inositol hexakisphosphate and diphosphoinositol-pentakisphosphate kinase 1 (PPIP5K) is a 1/3-kinase that catalyzes the addition of a second phosphate group to a phosphate group at positions 1 or 3 of the inositol ring. The enzyme can accept phytate, forming 1D-myo-inositol 1-diphosphate 2,3,4,5,6-pentakisphosphate and 1D-myo-inositol 3-diphosphate 1,2,4,5,6-pentakisphosphate, or it can act on the product of IP6K enzymes, 1D-myoinositol 5-diphosphate 1,2,3,4,6-pentakisphosphate, to generate either 1D-myo-inositol 1,5-bis(diphosphate) 2,3,4,6-tetrakisphosphate or 3,5-bisdiphosphoinositol-1D-myo-inositol 2,3,4,6-tetrakisphosphate [PMID 18981179]. The enzyme was initially identified and purified from rat brain [PMID 17702752]. BLAST searches against the rat protein sequence detected two human isoforms, named HS09822 and HS07278. Recombinant human HS09822, expressed in Escherichia coli, was found to phosphorylate a diphospho-1D-myo-inositol pentakisphosphate to a bis(diphospho)-1D-myo-inositol tetrakisphosphate with Vmax = 8.3 nmol/mg of protein/min [PMID 17702752]. The genes encoding the two isoenzymes were independently and simultaneously isolated by a second group [PMID 17690096]. Northern blot analysis indicated that HS09822 is expressed in a variety of tissues and is enriched in skeletal muscle, heart, and brain. Upon the purification of recombinant proteins, this group found that the proteins also catalyzed a robust IP6 kinase activity [PMID 17690096]. A subsequent publication reported that the enzyme phosphorylates phytate to a product that is different from the product of the IP6K enzymes (which are 5-kinases). The exact nature of the products was not known at the time, but it was suggested that the enzyme probably phosphorylates the 4/6 positions [PMID 17412958]. However, uppon development of better techniques, it was shown that the enzyme is a 1/3 kinase [PMID 18981179]. The enzyme was shown to be activated by osmotic stress [PMID 17702752].
   enzyme: inositol hexakisphosphate kinase, encoded by IP6K3; located in cytosol; evidence: experimental, PMID 11502751. Note: Western blot analysis of rat brain revealed the presence of a third inositol hexakisphosphate kinase. A search of the human genome confirmed the presence of a third gene, distinct from the then known HS10997 and HS00942, on chromosome 6 at region 6p21 [PMID 11502751]. The HS08619 gene was amplified from a human brain cDNA library, and found to possess 51 and 45% sequence identity to HS10997 and HS00942, respectively. The gene was used to construct a GST-fusion protein, which was expressed in E. coli and purified. The enzyme catalyzed the same reactions that the other two isoforms catalyze [PMID 11502751]. Multiple forms of mRNA transcripts were found in all tissues tested, with highest density in the cerebellum. The enzyme is found predominantly in the cytoplasm [PMID 11502751].
   enzyme: Inositol hexakisphosphate and diphosphoinositol-pentakisphosphate kinase 2, encoded by PPIP5K2. Note: inositol hexakisphosphate/diphosphoinositol-pentakisphosphate kinase 2(PPIP5K) is a 1/3-kinase that catalyzes the addition of a second phosphate group to a phosphate group at positions 1 or 3 of the inositol ring. The enzyme can accept phytate, forming 1D-myo-inositol 1-diphosphate 2,3,4,5,6-pentakisphosphate and 1D-myo-inositol 3-diphosphate 1,2,4,5,6-pentakisphosphate, or it can act on the product of IP6K enzymes, 1D-myoinositol 5-diphosphate 1,2,3,4,6-pentakisphosphate, to generate either 1D-myo-inositol 1,5-bis(diphosphate) 2,3,4,6-tetrakisphosphate or 3,5-bisdiphosphoinositol-1D-myo-inositol 2,3,4,6-tetrakisphosphate [PMID 18981179]. The enzyme was initially identified and purified from rat brain [PMID 17702752]. BLAST searches against the rat protein sequence detected two human isoforms, named HS09822 and HS07278. Recombinant human HS07278, expressed in Escherichia coli, was found to phosphorylate a diphospho-1D-myo-inositol pentakisphosphate to a bis(diphospho)-1D-myo-inositol tetrakisphosphate. Overexpression in human embryonic kidney cells substantially increased levels of (PP)2-InsP4 [PMID 17702752]. The genes encoding the two isoenzymes were independently and simultaneously isolated by a second group [PMID 17690096]. Northern blot analysis indicated that HS09822 is expressed in a variety of tissues and is enriched in skeletal muscle, heart, and brain. Upon the purification of recombinant proteins, this group found that the proteins also catalyzed a robust IP6 kinase activity [PMID 17690096]. A subsequent publication reported that the enzyme phosphorylates phytate to a product that is different from the product of the IP6K enzymes (which are 5-kinases). The exact nature of the products was not known at the time, but it was suggested that the enzyme probably phosphorylates the 4/6 positions [PMID 17412958]. However, uppon development of better techniques, it was shown that the enzyme is a 1/3 kinase [PMID 18981179]. The enzyme was shown to be activated by osmotic stress [PMID 17702752].
   enzyme: Inositol hexakisphosphate kinase 1, encoded by IP6K1; located in cytosol. Note: ENZRXN-17131 activity was first reported in the slime mold Dictyostelium discoideum [PMID 8440693], and then from rat hepatocytes [PMID 8343137]. The rat enzyme has been purified from rat brain supernatants [PMID 8633060] and found to be a monomeric protein of 54 kDa that displays high affinity (Km = 0.7 μM) and selectivity for phytate as substrate. That study also reported that the reaction could proceed in the opposite direction as well, transfering a phosphate from 1D-myoinositol 5-diphosphate 1,2,3,4,6-pentakisphosphate to ADP to form ATP. The human HS10997 gene was identified based on its sequence similarity to the rat enzyme [PMID 10574768]. Northern blot analysis in mice revealed that inositol hexakisphosphate kinase 1 is highly expressed in brain and testis and faintly expressed in heart, kidney, liver, lung and spleen. HEK293 cells were transfected with fusion proteins comprising glutathione S-transferase (GST) and HS10997, and the recombinant enzyme demonstrated ENZRXN-17131 activity of 0.76 μmol/minute/mg protein [PMID 10574768]. The enzyme can also accept the products of the PPIP5K enzymes, namely 1D-myo-inositol 1-diphosphate 2,3,4,5,6-pentakisphosphate and 1D-myo-inositol 3-diphosphate 1,2,4,5,6-pentakisphosphate, resulting in formation of 1D-myo-inositol 1,5-bis(diphosphate) 2,3,4,6-tetrakisphosphate and 3,5-bisdiphosphoinositol-1D-myo-inositol 2,3,4,6-tetrakisphosphate [PMID 18981179]. In addition, the enzyme can also phosphorylate a D myo-inositol penta kis phosphate to a diphospho-1D-myo-inositol tetrakisphosphate [PMID 10827188]. The enzyme is found in both the nucleus and and the cytosol [PMID 11502751].
   enzyme: inositol hexakisphosphate kinase, encoded by IP6K2; located in nuclear lumen; evidence: experimental, PMID 10574768, 10827188. Note: ENZRXN-17131 activity was first reported in the slime mold Dictyostelium discoideum [PMID 8440693], and then from rat hepatocytes [PMID 8343137]. The rat enzyme has been purified from rat brain supernatants [PMID 8633060] and found to be a monomeric protein of 54 kDa that displays high affinity (Km = 0.7 μM) and selectivity for phytate as substrate. That study also reported that the reaction could proceed in the opposite direction as well, transfering a phosphate from 1D-myoinositol 5-diphosphate 1,2,3,4,6-pentakisphosphate to ADP to form ATP. The human HS00942 gene was identified based on its sequence similarity to the HS10997 gene (67%) [PMID 10574768]. This gene has been described before as encoding a protein leading to an increased Pi-uptake in Xenopus laevis oocytes and named PiUS [PMID 9070460]. Northern blot analysis in mice revealed that diphosphoinositol polyphosphate phosphohydrolase 2 is highly expressed in brain and lung and less so in liver, kidney and testis. HEK293 cells were transfected with fusion proteins comprising glutathione S-transferase (GST) and HS00942, and the recombinant enzyme demonstrated ENZRXN-17131 activity of 2 μmol/minute/mg protein [PMID 10574768]. The enzyme can also accept the products of the PPIP5K enzymes, namely 1D-myo-inositol 1-diphosphate 2,3,4,5,6-pentakisphosphate and 1D-myo-inositol 3-diphosphate 1,2,4,5,6-pentakisphosphate, resulting in formation of 1D-myo-inositol 1,5-bis(diphosphate) 2,3,4,6-tetrakisphosphate and 3,5-bisdiphosphoinositol-1D-myo-inositol 2,3,4,6-tetrakisphosphate [PMID 18981179]. Further characterization of the enzyme revealed that it can also phosphorylate a D myo-inositol penta kis phosphate to a diphospho-1D-myo-inositol tetrakisphosphate [PMID 10827188]. The enzyme is found exclusively in the nucleus [PMID 11502751]. inositol hexakisphosphate kinase 2 has been shown to sensitize ovarian carcinoma cells to multiple cancer therapeutics [PMID 11896621].
   enzyme: Inositol hexakisphosphate kinase 2, encoded by IP6K2; located in nuclear lumen. Note: ENZRXN-17131 activity was first reported in the slime mold Dictyostelium discoideum [PMID 8440693], and then from rat hepatocytes [PMID 8343137]. The rat enzyme has been purified from rat brain supernatants [PMID 8633060] and found to be a monomeric protein of 54 kDa that displays high affinity (Km = 0.7 μM) and selectivity for phytate as substrate. That study also reported that the reaction could proceed in the opposite direction as well, transfering a phosphate from 1D-myoinositol 5-diphosphate 1,2,3,4,6-pentakisphosphate to ADP to form ATP. The human HS00942 gene was identified based on its sequence similarity to the HS10997 gene (67%) [PMID 10574768]. This gene has been described before as encoding a protein leading to an increased Pi-uptake in Xenopus laevis oocytes and named PiUS [PMID 9070460]. Northern blot analysis in mice revealed that diphosphoinositol polyphosphate phosphohydrolase 2 is highly expressed in brain and lung and less so in liver, kidney and testis. HEK293 cells were transfected with fusion proteins comprising glutathione S-transferase (GST) and HS00942, and the recombinant enzyme demonstrated ENZRXN-17131 activity of 2 μmol/minute/mg protein [PMID 10574768]. The enzyme can also accept the products of the PPIP5K enzymes, namely 1D-myo-inositol 1-diphosphate 2,3,4,5,6-pentakisphosphate and 1D-myo-inositol 3-diphosphate 1,2,4,5,6-pentakisphosphate, resulting in formation of 1D-myo-inositol 1,5-bis(diphosphate) 2,3,4,6-tetrakisphosphate and 3,5-bisdiphosphoinositol-1D-myo-inositol 2,3,4,6-tetrakisphosphate [PMID 18981179]. Further characterization of the enzyme revealed that it can also phosphorylate a D myo-inositol penta kis phosphate to a diphospho-1D-myo-inositol tetrakisphosphate [PMID 10827188]. The enzyme is found exclusively in the nucleus [PMID 11502751]. inositol hexakisphosphate kinase 2 has been shown to sensitize ovarian carcinoma cells to multiple cancer therapeutics [PMID 11896621].
4. H+ + 1D-myo-inositol 1,2,3,4,5,6-hexakisphosphate + ATP => ADP + 1-diphospho-1D-myo-inositol (2,3,4,5,6)pentakisphosphate (EC 2.7.4.21)
   enzyme: inositol hexakisphosphate 1-kinase, encoded by PPIP5K2; evidence: experimental, PMID 18981179. Note: inositol hexakisphosphate/diphosphoinositol-pentakisphosphate kinase 2(PPIP5K) is a 1/3-kinase that catalyzes the addition of a second phosphate group to a phosphate group at positions 1 or 3 of the inositol ring. The enzyme can accept phytate, forming 1D-myo-inositol 1-diphosphate 2,3,4,5,6-pentakisphosphate and 1D-myo-inositol 3-diphosphate 1,2,4,5,6-pentakisphosphate, or it can act on the product of IP6K enzymes, 1D-myoinositol 5-diphosphate 1,2,3,4,6-pentakisphosphate, to generate either 1D-myo-inositol 1,5-bis(diphosphate) 2,3,4,6-tetrakisphosphate or 3,5-bisdiphosphoinositol-1D-myo-inositol 2,3,4,6-tetrakisphosphate [PMID 18981179]. The enzyme was initially identified and purified from rat brain [PMID 17702752]. BLAST searches against the rat protein sequence detected two human isoforms, named HS09822 and HS07278. Recombinant human HS07278, expressed in Escherichia coli, was found to phosphorylate a diphospho-1D-myo-inositol pentakisphosphate to a bis(diphospho)-1D-myo-inositol tetrakisphosphate. Overexpression in human embryonic kidney cells substantially increased levels of (PP)2-InsP4 [PMID 17702752]. The genes encoding the two isoenzymes were independently and simultaneously isolated by a second group [PMID 17690096]. Northern blot analysis indicated that HS09822 is expressed in a variety of tissues and is enriched in skeletal muscle, heart, and brain. Upon the purification of recombinant proteins, this group found that the proteins also catalyzed a robust IP6 kinase activity [PMID 17690096]. A subsequent publication reported that the enzyme phosphorylates phytate to a product that is different from the product of the IP6K enzymes (which are 5-kinases). The exact nature of the products was not known at the time, but it was suggested that the enzyme probably phosphorylates the 4/6 positions [PMID 17412958]. However, uppon development of better techniques, it was shown that the enzyme is a 1/3 kinase [PMID 18981179]. The enzyme was shown to be activated by osmotic stress [PMID 17702752].
   enzyme: Inositol hexakisphosphate kinase 1, encoded by IP6K1; located in cytosol. Note: ENZRXN-17131 activity was first reported in the slime mold Dictyostelium discoideum [PMID 8440693], and then from rat hepatocytes [PMID 8343137]. The rat enzyme has been purified from rat brain supernatants [PMID 8633060] and found to be a monomeric protein of 54 kDa that displays high affinity (Km = 0.7 μM) and selectivity for phytate as substrate. That study also reported that the reaction could proceed in the opposite direction as well, transfering a phosphate from 1D-myoinositol 5-diphosphate 1,2,3,4,6-pentakisphosphate to ADP to form ATP. The human HS10997 gene was identified based on its sequence similarity to the rat enzyme [PMID 10574768]. Northern blot analysis in mice revealed that inositol hexakisphosphate kinase 1 is highly expressed in brain and testis and faintly expressed in heart, kidney, liver, lung and spleen. HEK293 cells were transfected with fusion proteins comprising glutathione S-transferase (GST) and HS10997, and the recombinant enzyme demonstrated ENZRXN-17131 activity of 0.76 μmol/minute/mg protein [PMID 10574768]. The enzyme can also accept the products of the PPIP5K enzymes, namely 1D-myo-inositol 1-diphosphate 2,3,4,5,6-pentakisphosphate and 1D-myo-inositol 3-diphosphate 1,2,4,5,6-pentakisphosphate, resulting in formation of 1D-myo-inositol 1,5-bis(diphosphate) 2,3,4,6-tetrakisphosphate and 3,5-bisdiphosphoinositol-1D-myo-inositol 2,3,4,6-tetrakisphosphate [PMID 18981179]. In addition, the enzyme can also phosphorylate a D myo-inositol penta kis phosphate to a diphospho-1D-myo-inositol tetrakisphosphate [PMID 10827188]. The enzyme is found in both the nucleus and and the cytosol [PMID 11502751].
   enzyme: inositol hexakisphosphate kinase 3, encoded by IP6K3; located in cytosol. Note: Western blot analysis of rat brain revealed the presence of a third inositol hexakisphosphate kinase. A search of the human genome confirmed the presence of a third gene, distinct from the then known HS10997 and HS00942, on chromosome 6 at region 6p21 [PMID 11502751]. The HS08619 gene was amplified from a human brain cDNA library, and found to possess 51 and 45% sequence identity to HS10997 and HS00942, respectively. The gene was used to construct a GST-fusion protein, which was expressed in E. coli and purified. The enzyme catalyzed the same reactions that the other two isoforms catalyze [PMID 11502751]. Multiple forms of mRNA transcripts were found in all tissues tested, with highest density in the cerebellum. The enzyme is found predominantly in the cytoplasm [PMID 11502751].
   enzyme: Inositol hexakisphosphate kinase 2, encoded by IP6K2; located in nuclear lumen. Note: ENZRXN-17131 activity was first reported in the slime mold Dictyostelium discoideum [PMID 8440693], and then from rat hepatocytes [PMID 8343137]. The rat enzyme has been purified from rat brain supernatants [PMID 8633060] and found to be a monomeric protein of 54 kDa that displays high affinity (Km = 0.7 μM) and selectivity for phytate as substrate. That study also reported that the reaction could proceed in the opposite direction as well, transfering a phosphate from 1D-myoinositol 5-diphosphate 1,2,3,4,6-pentakisphosphate to ADP to form ATP. The human HS00942 gene was identified based on its sequence similarity to the HS10997 gene (67%) [PMID 10574768]. This gene has been described before as encoding a protein leading to an increased Pi-uptake in Xenopus laevis oocytes and named PiUS [PMID 9070460]. Northern blot analysis in mice revealed that diphosphoinositol polyphosphate phosphohydrolase 2 is highly expressed in brain and lung and less so in liver, kidney and testis. HEK293 cells were transfected with fusion proteins comprising glutathione S-transferase (GST) and HS00942, and the recombinant enzyme demonstrated ENZRXN-17131 activity of 2 μmol/minute/mg protein [PMID 10574768]. The enzyme can also accept the products of the PPIP5K enzymes, namely 1D-myo-inositol 1-diphosphate 2,3,4,5,6-pentakisphosphate and 1D-myo-inositol 3-diphosphate 1,2,4,5,6-pentakisphosphate, resulting in formation of 1D-myo-inositol 1,5-bis(diphosphate) 2,3,4,6-tetrakisphosphate and 3,5-bisdiphosphoinositol-1D-myo-inositol 2,3,4,6-tetrakisphosphate [PMID 18981179]. Further characterization of the enzyme revealed that it can also phosphorylate a D myo-inositol penta kis phosphate to a diphospho-1D-myo-inositol tetrakisphosphate [PMID 10827188]. The enzyme is found exclusively in the nucleus [PMID 11502751]. inositol hexakisphosphate kinase 2 has been shown to sensitize ovarian carcinoma cells to multiple cancer therapeutics [PMID 11896621].
   enzyme: Inositol hexakisphosphate and diphosphoinositol-pentakisphosphate kinase 1, encoded by PPIP5K1; located in cytosol. Note: inositol hexakisphosphate and diphosphoinositol-pentakisphosphate kinase 1 (PPIP5K) is a 1/3-kinase that catalyzes the addition of a second phosphate group to a phosphate group at positions 1 or 3 of the inositol ring. The enzyme can accept phytate, forming 1D-myo-inositol 1-diphosphate 2,3,4,5,6-pentakisphosphate and 1D-myo-inositol 3-diphosphate 1,2,4,5,6-pentakisphosphate, or it can act on the product of IP6K enzymes, 1D-myoinositol 5-diphosphate 1,2,3,4,6-pentakisphosphate, to generate either 1D-myo-inositol 1,5-bis(diphosphate) 2,3,4,6-tetrakisphosphate or 3,5-bisdiphosphoinositol-1D-myo-inositol 2,3,4,6-tetrakisphosphate [PMID 18981179]. The enzyme was initially identified and purified from rat brain [PMID 17702752]. BLAST searches against the rat protein sequence detected two human isoforms, named HS09822 and HS07278. Recombinant human HS09822, expressed in Escherichia coli, was found to phosphorylate a diphospho-1D-myo-inositol pentakisphosphate to a bis(diphospho)-1D-myo-inositol tetrakisphosphate with Vmax = 8.3 nmol/mg of protein/min [PMID 17702752]. The genes encoding the two isoenzymes were independently and simultaneously isolated by a second group [PMID 17690096]. Northern blot analysis indicated that HS09822 is expressed in a variety of tissues and is enriched in skeletal muscle, heart, and brain. Upon the purification of recombinant proteins, this group found that the proteins also catalyzed a robust IP6 kinase activity [PMID 17690096]. A subsequent publication reported that the enzyme phosphorylates phytate to a product that is different from the product of the IP6K enzymes (which are 5-kinases). The exact nature of the products was not known at the time, but it was suggested that the enzyme probably phosphorylates the 4/6 positions [PMID 17412958]. However, uppon development of better techniques, it was shown that the enzyme is a 1/3 kinase [PMID 18981179]. The enzyme was shown to be activated by osmotic stress [PMID 17702752].
   enzyme: inositol hexakisphosphate 1-kinase, encoded by PPIP5K1; located in cytosol; evidence: experimental, PMID 18981179. Note: inositol hexakisphosphate and diphosphoinositol-pentakisphosphate kinase 1 (PPIP5K) is a 1/3-kinase that catalyzes the addition of a second phosphate group to a phosphate group at positions 1 or 3 of the inositol ring. The enzyme can accept phytate, forming 1D-myo-inositol 1-diphosphate 2,3,4,5,6-pentakisphosphate and 1D-myo-inositol 3-diphosphate 1,2,4,5,6-pentakisphosphate, or it can act on the product of IP6K enzymes, 1D-myoinositol 5-diphosphate 1,2,3,4,6-pentakisphosphate, to generate either 1D-myo-inositol 1,5-bis(diphosphate) 2,3,4,6-tetrakisphosphate or 3,5-bisdiphosphoinositol-1D-myo-inositol 2,3,4,6-tetrakisphosphate [PMID 18981179]. The enzyme was initially identified and purified from rat brain [PMID 17702752]. BLAST searches against the rat protein sequence detected two human isoforms, named HS09822 and HS07278. Recombinant human HS09822, expressed in Escherichia coli, was found to phosphorylate a diphospho-1D-myo-inositol pentakisphosphate to a bis(diphospho)-1D-myo-inositol tetrakisphosphate with Vmax = 8.3 nmol/mg of protein/min [PMID 17702752]. The genes encoding the two isoenzymes were independently and simultaneously isolated by a second group [PMID 17690096]. Northern blot analysis indicated that HS09822 is expressed in a variety of tissues and is enriched in skeletal muscle, heart, and brain. Upon the purification of recombinant proteins, this group found that the proteins also catalyzed a robust IP6 kinase activity [PMID 17690096]. A subsequent publication reported that the enzyme phosphorylates phytate to a product that is different from the product of the IP6K enzymes (which are 5-kinases). The exact nature of the products was not known at the time, but it was suggested that the enzyme probably phosphorylates the 4/6 positions [PMID 17412958]. However, uppon development of better techniques, it was shown that the enzyme is a 1/3 kinase [PMID 18981179]. The enzyme was shown to be activated by osmotic stress [PMID 17702752].
   enzyme: Inositol hexakisphosphate and diphosphoinositol-pentakisphosphate kinase 2, encoded by PPIP5K2. Note: inositol hexakisphosphate/diphosphoinositol-pentakisphosphate kinase 2(PPIP5K) is a 1/3-kinase that catalyzes the addition of a second phosphate group to a phosphate group at positions 1 or 3 of the inositol ring. The enzyme can accept phytate, forming 1D-myo-inositol 1-diphosphate 2,3,4,5,6-pentakisphosphate and 1D-myo-inositol 3-diphosphate 1,2,4,5,6-pentakisphosphate, or it can act on the product of IP6K enzymes, 1D-myoinositol 5-diphosphate 1,2,3,4,6-pentakisphosphate, to generate either 1D-myo-inositol 1,5-bis(diphosphate) 2,3,4,6-tetrakisphosphate or 3,5-bisdiphosphoinositol-1D-myo-inositol 2,3,4,6-tetrakisphosphate [PMID 18981179]. The enzyme was initially identified and purified from rat brain [PMID 17702752]. BLAST searches against the rat protein sequence detected two human isoforms, named HS09822 and HS07278. Recombinant human HS07278, expressed in Escherichia coli, was found to phosphorylate a diphospho-1D-myo-inositol pentakisphosphate to a bis(diphospho)-1D-myo-inositol tetrakisphosphate. Overexpression in human embryonic kidney cells substantially increased levels of (PP)2-InsP4 [PMID 17702752]. The genes encoding the two isoenzymes were independently and simultaneously isolated by a second group [PMID 17690096]. Northern blot analysis indicated that HS09822 is expressed in a variety of tissues and is enriched in skeletal muscle, heart, and brain. Upon the purification of recombinant proteins, this group found that the proteins also catalyzed a robust IP6 kinase activity [PMID 17690096]. A subsequent publication reported that the enzyme phosphorylates phytate to a product that is different from the product of the IP6K enzymes (which are 5-kinases). The exact nature of the products was not known at the time, but it was suggested that the enzyme probably phosphorylates the 4/6 positions [PMID 17412958]. However, uppon development of better techniques, it was shown that the enzyme is a 1/3 kinase [PMID 18981179]. The enzyme was shown to be activated by osmotic stress [PMID 17702752].
   follows step 2

This is the pathway inositol pyrophosphates biosynthesis (part 2 of 5)
